Reaction: (4R)-ipsdienol + NADP(+) = NADPH + Phellandral
Not balanced or not checked.

The same reaction in each source database:
- ModelSEED: NADP + H+ + (+)-ipsdienol = NADPH + 4-isopropylcyclohexenecarbaldehyde

Names: alcohol dehydrogenase [NAD(P)+]; ALCOHOL-DEHYDROGENASE-NADP+-RXN.c.metaexp.CPD-12467_CPD-8835_NADP_NADPH; alcohol dehydrogenase [NAD(P)]; alcohol:NAD(P)+ oxidoreductase; aldehyde reductase (NADPH/NADH); retinal reductase; alcohol dehydrogenase [NAD(P)(+)]
EC numbers: 1.1.1.71 (alcohol dehydrogenase [NAD(P)(+)])
Source identifiers: ModelSEED rxn35906
MetaNetX MNXR181242
